PEAK1 (Homo sapiens): relations recorded in PhosphoSitePlus

PEAK1 has its phosphorylation controlled by LYN [PMID 18083107, 18180459, 19534553, 20068231, 20090780, 20190765 and 21 more]; SRC [PMID 18083107, 18180459, 19534553, 20068231, 20090780, 20190765 and 21 more].